Published model iMP429_fixed: Tryptophan metabolism
Organism: an organism that the file does not name
1 reaction and 1 gene.
The model file names no subsystems; reactions are grouped by the subsystem or pathway that their identifiers have in BiGG, VMH, KEGG or MetaCyc, so a group may be only a fragment of its pathway.

- 2-Oxoglutarate + L-Tryptophan <-> L-Glutamate + Indolepyruvate in the cytosol. tryptophan transaminase (EC 2.6.1.27), encoded by stu0026.